# Cyproconazole
KEGG compound C18456

Properties:
- Formula: C15H18ClN3O
- Exact mass: 291.1138
- Mol weight: 291.77

Classification:
- Pesticides > Pesticides > Fungicides > Conazole fungicides

Cross-references:
- CAS: 94361-06-5
- PubChem: 124489130
- ChEBI: 81758
